Pathway figure: Schematic showing the reported genetic determinants of human EEA and EEAF
Paper: MOS is a novel genetic marker for human early embryonic arrest and fragmentation. Lei Wang, et al. EMBO Mol Med. 2021 Dec 7;13(12):e15323. PMC8649885, F1
Possible Homo sapiens genes, matched automatically to the figure's text: TUBB8, KHDC3L, MOS, TLE6, NLRP5, NLRP2, PADI6
Possible Mus musculus genes, matched automatically to the figure's text: Mos, Tle6, Nlrp5, Nlrp2, Padi6

Caption: TUBB8 is a β‐tubulin isotype and plays an important role in human oocyte spindle assembly. Most TUBB8 pathogenic variants cause the phenotype of oocyte MI arrest. Certain heterozygous or bi‐allelic variants in TUBB8 have been shown to result in early embryonic arrest (EEA). Previous articles have reported that bi‐allelic variants in genes encoding proteins of the subcortical maternal complex (SCMC), including NLRP2, NLRP5, TLE6, PADI6, and KHDC3L, are responsible for EEA. MOS activates the ERK signaling cascade to maintain oocyte MII arrest. Bi‐allelic pathogenic variants in MOS inactivate the MOS‐ERK pathway and therefore cause disruption of cytoskeleton assembly, mRNA clearance, and mitochondrial homeostasis, which accounts for the phenotype of human EEAF.
